Hyp(4-b1)Ara[(2-b1)Ara](3-a1)Gal(2-b1)Ara (cpd30132) in ModelSEED biochemistry

Formed in:
- UDP-L-arabinose + Hyp(4-b1)Ara[(2-b1)Ara](3-a1)Gal <=> UDP + Hyp(4-b1)Ara[(2-b1)Ara](3-a1)Gal(2-b1)Ara (rxn35336)
Consumed in:
- UDP-galactose + Hyp(4-b1)Ara[(2-b1)Ara](3-a1)Gal(2-b1)Ara <=> UDP + Hyp(4-b1)Ara[(2-b1)Ara](3-a1)Gal(2-b1)Ara(2-a1)Gal (rxn35324)
- UDP-galactose + Hyp(4-b1)Ara[(2-b1)Ara](3-a1)Gal(2-b1)Ara <=> UDP + Hyp(4-b1)Ara[(2-b1)Ara(2-a1)Gal](3-a1)Gal(2-b1)Ara (rxn35326)